Pathway figure: Biosynthetic pathway for aflatoxins (according to Udwary [37], and Yabe [38]) and downstream transformation reactions
Paper: Aflatoxin B1 Control by Various Pseudomonas Isolates. Dóra Anna Papp, et al. Toxins (Basel). 2024 Aug;16(8). PMC11358996, F2

Caption: Biosynthetic pathway for aflatoxins (according to Udwary [37], and Yabe [38]) and downstream transformation reactions. Arrows and dashed arrows denote single and multiple enzyme reaction steps, respectively. Enzymes of reaction steps are indicated. Biosynthetic, enzymatic, and non-enzymatic degradation reactions are drawn with green, pink, and gray background colors, respectively. NE denotes non-enzymatic reactions (these steps are emphasized with double-line arrows). VA, versicolorin A; OMeSTC, O-methylsterigmatocystin; OH-OMeSTC, 11-hydroxy-O-methylsterigmatocystin; ASP, aspertoxin; OH-ASP, 11-hydroxyaspertoxin; DH-OH-ASP, dihydro-hydroxyaspertoxin; AFG1, AFB1, AFM1, aflatoxin G1, B1, M1
